minimal PKS chain-length factor (CLF/KS beta)
KEGG ortholog K05552
Symbol: actI2, oxyB, tcmL, snoa2, aknC, mtmK
EC: 2.3.1.-, 2.3.1.260, 2.3.1.235

Reactions catalysed
* Acetyl-CoA + 7 Malonyl-CoA + Acyl-carrier protein <=> 3,5,7,9,11,13,15-Heptaoxo-hexadecanoyl-[acp] + 7 CO2 + 7 CoA (R06635)
* Butanoyl-CoA + 7 Malonyl-CoA + Acyl-carrier protein <=> 3,5,7,9,11,13,15-Heptaoxo-octadecanoyl-[acp] + 7 CO2 + 7 CoA (R06637)
* Malonamoyl-CoA + 8 Malonyl-CoA + Acyl-carrier protein <=> 18-Carbamoyl-3,5,7,9,11,13,15,17-octaoxooctadecanoyl-[acp] + 8 CO2 + 9 CoA (R06641)
* 10 Malonyl-CoA + Acyl-carrier protein <=> 3,5,7,9,11,13,15,17,19-Nonaoxo-eicosanoyl-[acp] + 10 CO2 + 10 CoA (R06643)
* Propanoyl-CoA + 9 Malonyl-CoA + Acyl-carrier protein <=> 3,5,7,9,11,13,15,17,19-Nonaoxo-henicosanoyl-[acp] + 9 CO2 + 9 CoA (R06644)
* Butanoyl-CoA + 9 Malonyl-CoA + Acyl-carrier protein <=> 3,5,7,9,11,13,15,17,19-Nonaoxo-docosanoyl-[acp] + 9 CO2 + 9 CoA (R06645)
* 8 Malonyl-CoA + Acyl-carrier protein <=> 3,5,7,9,11,13,15-Heptaoxo-hexadecanoyl-[acp] + 8 CO2 + 8 CoA (R09258)
* 3,5,7,9,11,13,15-Heptaoxo-hexadecanoyl-[acp] <=> 7,9,12-Octaketide intermediate 1 (R09259)
* 10 Malonyl-CoA <=> Tetracenomycin F2 + 10 CoA + 10 CO2 + 2 H2O (R10960)
* Malonamoyl-[acyl-carrier protein] + 8 Malonyl-CoA <=> 18-Carbamoyl-3,5,7,9,11,13,15,17-octaoxooctadecanoyl-[acp] + 8 CO2 + 8 CoA (R11516)

Pathways
* Tetracycline biosynthesis (map00253)
* Biosynthesis of type II polyketide backbone (map01056)
* Metabolic pathways (map01100)
* Biosynthesis of secondary metabolites (map01110)

Modules
* Type II polyketide backbone biosynthesis, acyl-CoA + malonyl-CoA => polyketide (M00778)

Functional classification
* KEGG Orthology (KO) > Brite Hierarchies > Protein families: metabolism > Lipid biosynthesis proteins
* KEGG Orthology (KO) > Brite Hierarchies > Protein families: metabolism > Polyketide biosynthesis proteins
* Enzymes > 2. Transferases > 2.3  Acyltransferases > 2.3.1  Transferring groups other than aminoacyl groups > 2.3.1.235  tetracenomycin F2 synthase
* Enzymes > 2. Transferases > 2.3  Acyltransferases > 2.3.1  Transferring groups other than aminoacyl groups > 2.3.1.260  tetracycline polyketide synthase
* Lipid biosynthesis proteins > Polyketide synthase > Component type
* Polyketide biosynthesis proteins > Polyketide synthase (PKS) > Type II PKS > C7-C14 cyclized polyketide type > Octaketide PKS
* Polyketide biosynthesis proteins > Polyketide synthase (PKS) > Type II PKS > C7-C14 cyclized polyketide type > Nonaketide PKS
* Polyketide biosynthesis proteins > Polyketide synthase (PKS) > Type II PKS > C7-C14 cyclized polyketide type > Decaketide PKS

References
* Fernandez-Moreno MA et al. Nucleotide sequence and deduced functions of a set of cotranscribed genes of Streptomyces coelicolor A3(2) including the polyketide synthase for the antibiotic actinorhodin. J Biol Chem 267:19278-90 (1992) PMID:1527048
* Zhang W et al. Engineered biosynthesis of a novel amidated polyketide, using the malonamyl-specific initiation module from the oxytetracycline polyketide synthase. Appl Environ Microbiol 72:2573-80 (2006) doi:10.1128/AEM.72.4.2573-2580.2006
* Pickens LB and Tang Y. Oxytetracycline biosynthesis. J Biol Chem 285:27509-15 (2010) doi:10.1074/jbc.R110.130419
* Bibb MJ et al. Analysis of the nucleotide sequence of the Streptomyces glaucescens tcmI genes provides key information about the enzymology of polyketide antibiotic biosynthesis. EMBO J 8:2727-36 (1989) PMID:2684656
* Ylihonko K et al. A gene cluster involved in nogalamycin biosynthesis from Streptomyces nogalater: sequence analysis and complementation of early-block mutations in the anthracycline pathway. Mol Gen Genet 251:113-20 (1996) PMID:8668120
* Lombo F et al. Characterization of Streptomyces argillaceus genes encoding a polyketide synthase involved in the biosynthesis of the antitumor mithramycin. Gene 172:87-91 (1996) PMID:8654997
